Canonical pathways identified from protein co-expression network
Identification of Potential Serum Protein Biomarkers and Pathways for Pancreatic Cancer Cachexia Using an Aptamer-Based Discovery Platform. Ashok Narasimhan, et al. Cancers (Basel). 2020 Dec;12(12):3787. PMC7765482, F8

Canonical pathways identified from protein co-expression network. Canonical pathways identified from protein-protein co-expression analysis. Many pathways that were earlier not known in cachexia such as Th1 and Th2 activation pathways, natural killer cell pathways were identified. Some of the well-studied pathways such as IL-6 signaling and protein ubiquitination pathway were also identified.

Automatic matches of the figure's words to Homo sapiens gene names (unchecked): SNCA, PARK7, SRC, BCL2, CP, SERP1, CDH2, MAP2K4, PDPK1, LYN, BIK, TGFB1, BIRC3, MAPK1, PRKCB, GRB2, MARK1, UBE2N, USP2, CRLF2, HAVCR2, IFNGR1, IFNAR1, PRKCA, PRKCD
Automatic matches of the figure's words to Mus musculus gene names (unchecked): Snca, Park7, Src, Bcl2, Cp, Serp1, Cdh2, Map2k4, Pdpk1, Lyn, Bik, Tgfb1, Birc3, Mapk1, Prkcb, Grb2, Mark1, Ube2n, Usp2, Crlf2, Havcr2, Ifngr1, Ifnar1, Prkca, Prkcd
